Characters of Non-Coding RNAs and Their Biological Roles in Plant Development and Abiotic Stress Response
The Characters of Non-Coding RNAs and Their Biological Roles in Plant Development and Abiotic Stress Response. Xu Ma, et al. Int J Mol Sci. 2022 Apr;23(8):4124. PMC9032736, F5

Pathway of miRNAs involved in root development of plant. MiR164, miR167, miR393, and miR171 targeted transcription factors regulate root development through auxin and the GA signaling pathway. MiR156, miR847, and miR169 also participate in regulating root development by targeting special transcription factors. Note: → represents positive regulation, and ┤ represents negative regulation.

Text mining of the figure suggests these Homo sapiens genes: ARF6
